NCL1 (SGD:S000000120)
Organism: Saccharomyces cerevisiae S288C
Type: Gene Ontology causal activity model

Annotated activities:
- NCL1 acts in tRNA methylation [direct assay: PMID 10445884]
- NCL1 acts in tRNA wobble base cytosine methylation (part of cellular response to hydrogen peroxide) [mutant phenotype: PMID 22760636]
- NCL1 has tRNA (cytidine-N5)-methyltransferase activity; input S-adenosyl-L-methionine; input YNCD0017W [direct assay: PMID 10445884]
- NCL1 has tRNA (cytidine-N5)-methyltransferase activity; input S-adenosyl-L-methionine; input SUP2 [direct assay: PMID 10445884]
- NCL1 has tRNA binding [direct assay: PMID 17567576]
Other statements:
- NCL1 (located in nucleus) [direct assay: PMID 9767141]